talabostat
Type: synthetic organic

Targets:
- dipeptidyl peptidase 4 [DPP4] (inhibitor, inhibition; pKi 9.7; human; PMID 18783201)
- dipeptidyl peptidase 8 [DPP8] (inhibitor, inhibition; pKi 8.8; human; PMID 18783201)
- dipeptidyl peptidase 9 [DPP9] (inhibitor, inhibition; pKi 9.1; human; PMID 18783201)